Complex: RPGR-PDE6D ciliary trafficking complex
Organism: Homo sapiens
Complex Portal accession: CPX-26796
Assembly: Heterodimer

Involved in ciliary trafficking of prenylated proteins. Complex associates with prenylated cargo proteins and participates in their delivery to the ciliary compartment. PDE6D mediates solubilization and transport of prenylated cargo, while ARL2/ARL3 (P36404/P36405) in its GTP-bound form promotes cargo release from PDE6D within cilia, a process regulated by ARL13B (Q3SXY8). The complex is required for efficient ciliary localization of INPP5E (Q9NRR6). Implicated in RPGR-associated ciliopathies.

Properties: RPGR's C-terminal RCC1-like beta propellar domain interacts with PDE6D stabilizing the open conformation of PDE6D, permitting binding of farnesylated cargo. Interaction with PDE6D is critical for RPGR’s localization to cilia. RPGR recruits PDE6D-cargo complexes to the ciliary transition zone and promotes cargo release through GTP-bound ARL2/3, thereby facilitating targeting of farnesylated proteins to the cilium.

Gene Ontology: protein transporter activity (GO:0140318); ciliary transition zone (GO:0035869); cilium (GO:0005929); protein localization to cilium (GO:0061512)

Components:
PDE6D (Retinal rod rhodopsin-sensitive cGMP 3',5'-cyclic phosphodiesterase subunit delta, UniProt O43924), 1 copy
RPGR (X-linked retinitis pigmentosa GTPase regulator, UniProt Q92834), 1 copy

Disease: Joubert syndrome 22 (JBTS22, [MIM:615665]) is a disorder which presents with cerebellar ataxia, oculomotor apraxia, hypotonia, neonatal breathing abnormalities and psychomotor delay. Neuroradiologically, it is characterized by cerebellar vermian hypoplasia/aplasia, thickened and reoriented superior cerebellar peduncles, and an abnormally large interpeduncular fossa, giving the appearance of a molar tooth on transaxial slices (molar tooth sign). Additional variable features include retinal dystrophy, renal disease, liver fibrosis, and polydactyly.
PDB structures: 4JHP
Evidence: physical interaction evidence used in manual assertion (ECO:0000353); intact:EBI-6860902
References: PMID 23559067, PMID 28172980